Published model iSS724: Fructose and mannose metabolism
Organism: an organism that the file does not name
1 reaction.
The model file names no subsystems; reactions are grouped by the subsystem or pathway that their identifiers have in BiGG, VMH, KEGG or MetaCyc, so a group may be only a fragment of its pathway.

1. Ketohexokinase (KHK), EC 2.7.1.3
   FRU + ATP C10H12N5O13P3 → ADP + F1P  (cytoplasm)